Ortholog: dipeptide transport system permease protein
KEGG ortholog K16200
Symbol: dppB1

Pathways
* ABC transporters (map02010)

Functional classification
* KEGG Orthology (KO) > Brite Hierarchies > Protein families: signaling and cellular processes > Transporters
* Transporters > ABC transporters, prokaryotic type > Peptide and nickel transporters > Dipeptide transporter

Genes in model organisms
* Bacillus subtilis subsp. subtilis 168: dppB

Cross-references
* COG: COG0601
* TC: 3.A.1.5.2

References
* Mathiopoulos C et al. A Bacillus subtilis dipeptide transport system expressed early during sporulation. Mol Microbiol 5:1903-13 (1991) PMID:1766370
